28S ribosomal subunit, mitochondrial
Bos taurus, CORUM

MRPS12 could not be identified in this study.

Synonyms: Small ribosomal subunit, mitochondrial
Functions: translation; mitochondrial matrix
Purification: cosedimentation in solution;  cosedimentation through density gradients
Reference: PMID 11279123

Subunits (30):
- DAP3 (death associated protein 3): 28S ribosomal protein S29, mitochondrial 
- MRPS5 (mitochondrial ribosomal protein S5): 28S ribosomal protein S5, mitochondrial 
- MRPS7 (mitochondrial ribosomal protein S7): 28S ribosomal protein S7, mitochondrial 
- MRPS27 (mitochondrial ribosomal protein S27): 28S ribosomal protein S27, mitochondrial 
- MRPS21 (mitochondrial ribosomal protein S21): 28S ribosomal protein S21, mitochondrial 
- MRPS28 (mitochondrial ribosomal protein S28): 28S ribosomal protein S28, mitochondrial 
- MRPS10 (mitochondrial ribosomal protein S10): 28S ribosomal protein S10, mitochondrial 
- MRPS30 (mitochondrial ribosomal protein S30): 28S ribosomal protein S30, mitochondrial 
- MRPS25 (mitochondrial ribosomal protein S25): 28S ribosomal protein S25, mitochondrial 
- MRPS2 (mitochondrial ribosomal protein S2): 28S ribosomal protein S2, mitochondrial 
- MRPS24 (mitochondrial ribosomal protein S24): 28S ribosomal protein S24, mitochondrial 
- MRPS18B (mitochondrial ribosomal protein S18B): 28S ribosomal protein S18b, mitochondrial 
- MRPS23 (mitochondrial ribosomal protein S23): 28S ribosomal protein S23, mitochondrial 
- MRPS9 (mitochondrial ribosomal protein S9): 28S ribosomal protein S9, mitochondrial 
- MRPS17 (mitochondrial ribosomal protein S17): 28S ribosomal protein S17, mitochondrial 
- MRPS18A (mitochondrial ribosomal protein S18A): 28S ribosomal protein S18a, mitochondrial 
- MRPL42 (mitochondrial ribosomal protein L42): 39S ribosomal protein L42, mitochondrial 
- MRPS18C (mitochondrial ribosomal protein S18C): 28S ribosomal protein S18c, mitochondrial 
- MRPS33 (mitochondrial ribosomal protein S33): 28S ribosomal protein S33, mitochondrial 
- MRPS34 (mitochondrial ribosomal protein S34): 28S ribosomal protein S34, mitochondrial 
- MRPS22 (mitochondrial ribosomal protein S22): 28S ribosomal protein S22, mitochondrial 
- MRPS15 (mitochondrial ribosomal protein S15): 28S ribosomal protein S15, mitochondrial 
- MRPS26 (mitochondrial ribosomal protein S26): 28S ribosomal protein S26, mitochondrial 
- MRPS6 (mitochondrial ribosomal protein S6): 28S ribosomal protein S6, mitochondrial 
- MRPS31 (mitochondrial ribosomal protein S31): 28S ribosomal protein S31, mitochondrial 
- MRPS35 (mitochondrial ribosomal protein S35): 28S ribosomal protein S35, mitochondrial 
- MRPS14 (mitochondrial ribosomal protein S14): 28S ribosomal protein S14, mitochondrial
- KGD4 (alpha-ketoglutarate dehydrogenase subunit 4): 28S ribosomal protein S36, mitochondrial 
- MRPS16 (mitochondrial ribosomal protein S16): 28S ribosomal protein S16, mitochondrial 
- MRPS11 (mitochondrial ribosomal protein S11): 28S ribosomal protein S11, mitochondrial
